Organism: Frankia casuarinae (strain DSM 45818 / CECT 9043 / HFP020203 / CcI3)

Member: 1,4-alpha-glucan branching enzyme GlgB, gene glgB (Francci3_3681), UniProt Q2J6Q9, EC 2.4.1.18
  Transfers a segment of a (1->4)-alpha-D-glucan chain to a primary hydroxy group in a similar glucan chain.
  Function: Catalyzes the formation of the alpha-1,6-glucosidic linkages in glycogen by scission of a 1,4-alpha-linked oligosaccharide from growing alpha-1,4-glucan chains and the subsequent attachment of the oligosaccharide to the alpha-1,6 position.
  Evidence for the pathway: by sequence model
Member: Glucose-1-phosphate adenylyltransferase, gene glgC (Francci3_1667), UniProt Q2JCE9, EC 2.7.7.27
  alpha-D-glucose 1-phosphate + ATP + H(+) = ADP-alpha-D-glucose + diphosphate [RHEA:12120]
  Function: Involved in the biosynthesis of ADP-glucose, a building block required for the elongation reactions to produce glycogen. Catalyzes the reaction between ATP and alpha-D-glucose 1-phosphate (G1P) to produce pyrophosphate and ADP-Glc.
  Evidence for the pathway: by sequence model

Pathway: glycogen biosynthesis (glycan biosynthesis) in Frankia casuarinae (strain DSM 45818 / CECT 9043 / HFP020203 / CcI3).
